Automatic matches of the figure's words to Homo sapiens gene names (unchecked): NOS3, ENO4, SEMA6A, RHOA, CDH5, SPACA9, SPG21, ROCK1, ROCK2, PCLAF, PIK3CA, PIK3CB, PIK3CD, PIK3CG, PIK3R3, PIK3R4, PIK3R5, PIK3R6, PIK3R1, PIK3R2, AKT1, AKT2, AKT3

Caption: Activation pathways of histamine and PAF with involvement of their respective endothelial receptors are shown-leading to capillary permeability changes via vascular endothelial-cadherin (VE cadherin) and adherens junction (AJ) disruption. This culminates in fluid leak from postcapillary venules (PCV) contributing to hypovolemic/distributive shock. The elaboration of other mediators can also contribute to bronchospasm, angioedema and respiratory distress leading to asphyxia/hypoxemia and respiratory arrest. Involvement of RhoA and ROCK signaling in VE-cadherin relocalization as well as the PI3kinase-Akt pathway of eNOS activation are shown in cartoon format (adapted from Nakamura and Muraata, 2018) [].
Paper: Mechanisms Governing Anaphylaxis: Inflammatory Cells, Mediators, Endothelial Gap Junctions and Beyond. Samantha Minh Thy Nguyen, et al. Int J Mol Sci. 2021 Aug;22(15):7785. PMC8346007, F6
Pathway figure: Mechanisms Governing Anaphylaxis: Inflammatory Cells, Mediators, Endothelial Gap Junctions and Beyond
